Staphylococcus aureus N315 (BioModels MODEL2007150001): genome-scale metabolic model of Staphylococcus aureus

The model has 1492 reactions, 1418 metabolites and 493 genes. Metabolites by compartment: cytosol 1299, extracellular space 119.
The model assigns no subsystems; reactions are grouped by the KEGG pathway of their KEGG reaction, so a group may be only a fragment of its pathway.

Subsystems (reactions, genes):
- Reactions with no subsystem: 323, 167
- Transport reactions: 146, 0
- Exchange and demand reactions: 119, 0
- Purine metabolism: 75, 55
- Pyrimidine metabolism: 71, 40
- Arginine and proline metabolism: 49, 25
- Fatty acid biosynthesis: 33, 11
- Amino sugar and nucleotide sugar metabolism: 33, 28
- Glycolysis / Gluconeogenesis: 31, 35
- Pyruvate metabolism: 31, 34
- Glycine, serine and threonine metabolism: 30, 28
- Fatty acid degradation: 28, 11
- Pentose phosphate pathway: 27, 19
- Phenylalanine, tyrosine and tryptophan biosynthesis: 26, 19
- Cysteine and methionine metabolism: 26, 18
- Glyoxylate and dicarboxylate metabolism: 24, 16
- Fatty acid elongation: 23, 4
- Porphyrin and chlorophyll metabolism: 22, 13
- Carbon fixation pathways in prokaryotes: 21, 21
- One carbon pool by folate: 21, 10
- Pantothenate and CoA biosynthesis: 20, 16
- Glycerophospholipid metabolism: 20, 12
- Aminoacyl-tRNA biosynthesis: 20, 21
- Fructose and mannose metabolism: 19, 16
- Folate biosynthesis: 19, 10
- Citrate cycle (TCA cycle): 18, 18
- Alanine, aspartate and glutamate metabolism: 18, 18
- Histidine metabolism: 17, 14
- Methane metabolism: 17, 19
- Carbon fixation in photosynthetic organisms: 17, 12
- Galactose metabolism: 17, 20
- Butanoate metabolism: 16, 13
- Peptidoglycan biosynthesis: 15, 13
- Terpenoid backbone biosynthesis: 15, 12
- Lysine biosynthesis: 15, 10
- Valine, leucine and isoleucine biosynthesis: 15, 12
- Glycerolipid metabolism: 14, 9
- Starch and sucrose metabolism: 14, 12
- Valine, leucine and isoleucine degradation: 13, 9
- Lysine degradation: 12, 11
- Tryptophan metabolism: 12, 13
- Nicotinate and nicotinamide metabolism: 12, 6
- Propanoate metabolism: 11, 17
- Phenylalanine metabolism: 11, 6
- Tyrosine metabolism: 11, 2
- Riboflavin metabolism: 10, 7
- Brassinosteroid biosynthesis: 10, 0
- Pentose and glucuronate interconversions: 9, 7
- Nitrogen metabolism: 9, 10
- Thiamine metabolism: 9, 9
- beta-Alanine metabolism: 8, 6
- Benzoate degradation: 7, 4
- Ubiquinone and other terpenoid-quinone biosynthesis: 7, 5
- Primary bile acid biosynthesis: 7, 1
- Biotin metabolism: 7, 6
- Inositol phosphate metabolism: 7, 4
- Glutathione metabolism: 6, 6
- Streptomycin biosynthesis: 6, 2
- Sphingolipid metabolism: 6, 0
- Taurine and hypotaurine metabolism: 5, 6
- D-Glutamine and D-glutamate metabolism: 5, 4
- Limonene and pinene degradation: 5, 0
- Benzoxazinoid biosynthesis: 5, 2
- Sulfur metabolism: 4, 4
- Selenocompound metabolism: 4, 3
- Chlorocyclohexane and chlorobenzene degradation: 4, 0
- Aminobenzoate degradation: 4, 2
- Ascorbate and aldarate metabolism: 3, 3
- Caprolactam degradation: 3, 1
- Naphthalene degradation: 3, 0
- D-Arginine and D-ornithine metabolism: 3, 1
- Butirosin and neomycin biosynthesis: 3, 3
- Cyanoamino acid metabolism: 3, 2
- C5-Branched dibasic acid metabolism: 3, 7
- Biosynthesis of 12-, 14- and 16-membered macrolides: 3, 0
- Tropane, piperidine and pyridine alkaloid biosynthesis: 3, 4
- D-Alanine metabolism: 3, 4
- Glucosinolate biosynthesis: 3, 1
- Arachidonic acid metabolism: 2, 2
- Isoquinoline alkaloid biosynthesis: 2, 2
- Flavonoid biosynthesis: 2, 0
- Novobiocin biosynthesis: 2, 3
- Synthesis and degradation of ketone bodies: 2, 4
- Ether lipid metabolism: 2, 0
- Vitamin B6 metabolism: 2, 1
- Polyketide sugar unit biosynthesis: 2, 0
- Carotenoid biosynthesis: 2, 0
- DDT degradation: 2, 0
- Toluene degradation: 1, 1
- Dioxin degradation: 1, 1
- Xylene degradation: 1, 1
- Styrene degradation: 1, 0
- Steroid degradation: 1, 0
- Steroid hormone biosynthesis: 1, 0
- Retinol metabolism: 1, 0
- Biosynthesis of type II polyketide products: 1, 0
- Biosynthesis of ansamycins: 1, 0
- Glycosaminoglycan biosynthesis - chondroitin sulfate / dermatan sulfate: 1, 0
- Zeatin biosynthesis: 1, 1
- Clavulanic acid biosynthesis: 1, 0
- Bisphenol degradation: 1, 0
- Atrazine degradation: 1, 3
- Penicillin and cephalosporin biosynthesis: 1, 1
- Biosynthesis of vancomycin group antibiotics: 1, 0
- Sesquiterpenoid and triterpenoid biosynthesis: 1, 0
- Biosynthesis of siderophore group nonribosomal peptides: 1, 1
- Glycosphingolipid biosynthesis - ganglio series: 1, 0
- Tetracycline biosynthesis: 1, 4
- Aflatoxin biosynthesis: 1, 4
- Lipopolysaccharide biosynthesis: 1, 0
- Stilbenoid, diarylheptanoid and gingerol biosynthesis: 1, 0

Biomass reaction BIOMASS_Heinemann: 0.213054 L-Alanine + 0.111232 L-Arginine + 0.1732 L-Asparagine + 0.261826 L-Aspartate 4-semialdehyde + 0.0192 L-Cysteine + 0.128404 L-Glutamine + 0.272384 L-Glutamate + 0.190372 Glycine + 0.073566 L-Histidine + 0.269934 L-Isoleucine + 0.282708 L-Leucine + 0.23607 L-Lysine + 0.083908 L-Methionine + 0.137802 L-Phenylalanine + 0.116502 L-Proline + 0.198104 L-Serine + 0.179384 L-Threonine + 0.023038 L-Tryptophan + 0.1192 L-Tyrosine + 0.207868 L-Valine + 56.3185 ATP + 0.02028 dATP + 0.0099 dCTP + 0.0099 dGTP + 0.02028 dTTP + 0.05952 CTP + 0.05952 GTP + 0.06072 UTP + 1.86893 Potassium cation + 0.125342 Magnesium cation + 0.27853 Sodium cation + 0.139258 Orthophosphate + 0.06685 D-Glucose + 4.62e-05 Acetyl-CoA + 2.8e-06 Succinyl-CoA + 5.6e-05 CoA + 9.38e-05 FAD + 0.0020062 NAD+ + 4.62e-05 NADH + 0.0001218 NADP+ + 0.0003738 NADPH => Biomass

Biomass reaction BIOMASS_Becker: 20000 H2O + 20000 ATP + 9.68 L-Glutamate + 8.72 L-Glutamine + 6.6 L-Alanine + 5.45 L-Lysine + 5.21 L-Leucine + 4.48 L-Aspartate 4-semialdehyde + 4.48 L-Asparagine + 4.12 L-Valine + 4.06 L-Isoleucine + 4.01 GMP + 3.88 L-Arginine + 3.51 Glycine + 3.33 L-Phenylalanine + 3.11 AMP + 2.6 L-Serine + 2.54 L-Threonine + 2.39 UMP + 2.3 L-Tyrosine + 2.2 CMP + 2.12 L-Proline + 1.94 L-Methionine + 1.78 UDP-N-acetylmuramate + 1.45 L-Histidine + 1.27 L-Tryptophan + 1.27 LL-2,6-Diaminoheptanedioate + 1.22 N-Acetyl-D-glucosamine 1-phosphate + 0.79 L-Cysteine + 0.76 dAMP + 0.73 dTMP + 0.6 dGMP + 0.53 dCMP + 0.38 N-Acetyl-D-glucosamine + 0.23 alpha-D-Glucosamine 1-phosphate + 0.01 Thiamine + 0.01 Tetrahydrofolate + 0.01 Spermidine + 0.01 Siroheme + 0.01 Hexadecanoic acid + 0.01 Putrescine + 0.01 NADP+ + 0.01 NAD+ + 0.01 5,10-Methylenetetrahydrofolate + 0.01 Heme O + 0.01 FAD + 0.01 10-Formyltetrahydrofolate => Biomass